Pathway figure: Catalase andnucleoside diphosphate kinase (NDPK2) played important regulative roles in mitogen-activated protein kinase (MAPK) signaling cascades pathway
Paper: Label-Free Quantitative Proteomic Analysis of Chitosan Oligosaccharide-Treated Rice Infected with Southern Rice Black-Streaked Dwarf Virus. Anming Yang, et al. Viruses. 2017 May;9(5):115. PMC5454427, F8
Candidate Homo sapiens genes, from OCR of the figure and alias matching: MAP3K4, MAP3K1, MAP3K3, TAOK1, MAP3K5, MAP3K15, MAP3K12, BRAF, MAP3K9, MAP3K20, RAF1, MAP3K7, ARAF, MAP3K21, MAPK8, MAPK9, MAPK10, TAOK3, MAPK3, MAPK11, MAP3K19, MAPK12, MAP2K3, MAPK13, NMUR1, MAPK14, MAPK1, MAP3K8, MAP3K2, MAP3K6, MAP3K13, SOD3, MAP3K14, SOD2, MAP2K5, MAP3K10, MAP3K11, SOD1, MAP2K7, MAP2K6, TAOK2, MAP2K4

Caption: Catalase andnucleoside diphosphate kinase (NDPK2) played important regulative roles in mitogen-activated protein kinase (MAPK) signaling cascades pathway. The catalase can inhibit the production of H2O2, help cells to remove the harmful effects of reactive oxygen species, and result stress-tolerant response. NDPK2 that was only expressed in control groups, and due to the phosphorylation of MPK3/6 was not observed in treatment groups. Then indirectly affect the transcription factors, which were WRKY22 and WRKY25that transcription factor involved in the expression of defense genes in innate immune response of plants, could regulate transcription process. Ultimately, the expression of related defense enzymes (CAT, POD and SOD) were inhibited.
